A compound

Properties
- Formula: C24H34O5
- Exact mass: 402.2406
- Mol weight: 402.5238

Classification
- Compounds with biological roles > Steroids > 24-Carbon atoms > Bufanolide derivatives
- Lipids > ST  Sterol lipids > ST01 Sterols > ST0113 Bufanolides and derivatives

Name of this compound: Telocinobufagin
KEGG compound C17072
Also called: (3beta,5beta)-3,5,14-Trihydroxybufa-20,22-dienolide

Cross-references
- CAS: 472-26-4
- PubChem: 96023550
- ChEBI: 80908
- LIPIDMAPS: LMST01130025
- NIKKAJI: J5.951J
